Organism: Discosia rubi TTI-0885
Core enzymes: PKS-NRPS

Genes, in cluster order
- g66 (QJY30852.1): twinfilin-1 G66
- g67-1 (QJY30853.1): polyketide synthase-nonribosomal peptide synthetase G67-1
- g67-2 (QJY30853.1): trans-acting enoylreductase G67-2
- g68 (QJY30854.1): Diels-Alderase G68
- g69 (QJY30855.1): major facilitator superfamily transporter G69
- g70 (QJY30856.1): FAD-linked oxidoreductase G70
- g71 (QJY30857.1): cytochrome P450 monooxygenase G71
- g72 (QJY30858.1): cytochrome P450 monooxygenase G72
- g73 (QJY30859.1): hypothetical protein G73
- g74 (QJY30860.1): short-chain dehydrogenase/reductase G74
- g75 (QJY30861.1): alpha/beta hydrolase G75
- g75.5: transcription factor G75.5
- g76 (QJY30862.1): methyltransferase G76
- g77 (QJY30863.1): aminotransferase G77

References: PMID 32849391, doi:10.3389/fmicb.2020.01766

The cluster makes chaetoglobosin P (FunBGCs FBGC00164).